cis-1,2-Dihydronaphthalene-1,2-diol (cpd02646) in ModelSEED biochemistry

formula C10H10O2, charge 0, mass 162.0; SMILES O[C@@H]1c2ccccc2C=C[C@@H]1O; InChIKey QPUHWUSUBHNZCG-VHSXEESVSA-N

Synonyms: (1R,2S)-1,2-dihydro-1,2-dihyroxynaphthalene; (1R,2S)-1,2-dihydronaphthalene-1,2-diol; (1R,2S)-naphthalene-1,2-dihydrodiol; (1R, 2S)-1,2-dihydronaphthalene-1,2-diol; (1R, 2S)-CIS 1,2 DIHYDROXY-1,2-DIHYDRONAPHTHALENE; (1R,2S)-1,2-Dihydronaphthalene-1,2-diol; 3,4-dihydronaphthalene-3,4-diol; cis naphthalene dihydrodiol

KEGG C04314; MetaCyc CIS-12-DIHYDRONAPHTHALENE-12-DIOL; ChEBI 44343

Formed in:
- NADH + O2 + H+ + Naphthalene => NAD + cis-1,2-Dihydronaphthalene-1,2-diol (rxn02125, EC 1.14.12.12)
- H2O + (1S,2R)-Naphthalene epoxide <=> cis-1,2-Dihydronaphthalene-1,2-diol (rxn15645, EC 3.3.2.9)
Consumed in:
- NAD + cis-1,2-Dihydronaphthalene-1,2-diol => NADH + H+ + 1,2-Naphthalenediol (rxn02877, EC 1.3.1.29)
- cis-1,2-Dihydronaphthalene-1,2-diol => H2O + (1R,2S)-Naphthalene epoxide (rxn15643, EC 3.3.2.9)
- NADP + cis-1,2-Dihydronaphthalene-1,2-diol => NADPH + H+ + 1,2-Naphthalenediol (rxn15647, EC 1.3.1.20)
- NADPH + O2 + H+ + cis-1,2-Dihydronaphthalene-1,2-diol => H2O + NADP + 1,2-Dihydroxy-3,4-epoxy-1,2,3,4-tetrahydronaphthalene (rxn15649)